Berzins2022 - Crypthecodinium cohnii medium scale model (BioModels MODEL2112300001): Streptomycin biosynthesis
Organism: Crypthecodinium cohnii
1 reaction.

- ATP + D-Glucose <=> ADP + D-Glucose 6-phosphate in the cytoplasm. Hexokinase (D-glucose:ATP) (EC 2.7.1.1, 2.7.1.2), no gene assigned. Rhea 17828; KEGG R00299. Included by getKEGGModelForOrganism (using HMMs)